ORT1 (SGD:S000005656)
GO-CAM causal activity model. Organism: Saccharomyces cerevisiae S288C.

Annotated activities:
- ORT1 has L-ornithine transmembrane transporter activity [direct assay: PMID 9237680]
- ORT1 acts in mitochondrial L-ornithine transmembrane transport [direct assay: PMID 9237680]
- ORT1 acts in L-arginine biosynthetic process [mutant phenotype: PMID 8798783]
Other statements:
- ORT1 (located in mitochondrial envelope) [direct assay: PMID 8798783]
- ORT1 (located in mitochondrion) [high throughput direct assay: PMID 24769239]